iECSE_1348: Methylglyoxal Metabolism
Organism: Escherichia coli SE11
9 reactions and 8 genes.

reaction | equation | compartment | EC | gene rule | PMID
AACTOOR: Aminoacetone:oxygen oxidoreductase(deaminating)(flavin-containing) | Aminoacetone + H2O + O2 -> Hydrogen peroxide + Methylglyoxal + Ammonium | cytosol | 1.4.3.4, 1.4.3.21, 1.4.3.6 | - | -
ALR2: Aldose reductase (methylglyoxal) | H+ + Methylglyoxal + NADPH -> Acetol cytosol + NADP+ | cytosol | 1.1.1.- | ECSE_3296 or ECSE_0203 or ECSE_1952 or ECSE_3285 | -
GLYOX3: Glyoxalase III | H2O + Methylglyoxal -> H+ + D-Lactate | cytosol | 4.2.1.130 | - | -
LALDO2x: D-Lactaldehyde:NAD+ 1-oxidoreductase | H+ + Methylglyoxal + NADH -> D-Lactaldehyde + NAD+ | cytosol | 1.1.1.79, 1.1.1.78 | ECSE_4239 | -
LCARR: Lacaldehyde reductase (R-propane-1,2-diol forming) | H+ + D-Lactaldehyde + NADH <-> (R)-Propane-1,2-diol + NAD+ | cytosol | 1.1.1.77 | - | -
LALDO3: L-Lactaldehyde:NADP+ 1-oxidoreductase | H+ + Methylglyoxal + NADPH -> L-Lactaldehyde + NADP+ | cytosol | 1.1.1.283, 1.2.1.49 | - | -
LGTHL: Lactoylglutathione lyase | Reduced glutathione + Methylglyoxal -> (R)-S-Lactoylglutathione | cytosol | 4.4.1.5 | ECSE_1774 | -
GLYOX: Hydroxyacylglutathione hydrolase | H2O + (R)-S-Lactoylglutathione -> Reduced glutathione + H+ + D-Lactate | cytosol | 3.1.2.6 | ECSE_0208 | -
MGSA: Methylglyoxal synthase | Dihydroxyacetone phosphate -> Methylglyoxal + Phosphate | cytosol | 4.2.3.3 | ECSE_1025 | -